3 reactions in ModelSEED biochemistry, ordered through shared intermediates.

1. rxn44659 | unnamed reaction | NADH-P-OR-NOP + gliotoxin <=> NAD-P-OR-NOP + dithiogliotoxin
2. rxn45135 | unnamed reaction | S-Adenosyl-L-methionine + dithiogliotoxin <=> S-Adenosyl-homocysteine + MmGT
3. rxn43336 | unnamed reaction | S-Adenosyl-L-methionine + MmGT <=> S-Adenosyl-homocysteine + H+ + BmGT

These steps belong to the MetaCyc pathway gliotoxin inactivation.
Classes: Secondary Metabolite Biosynthesis